MNXR186397: diphthine--ammonia ligase

Reaction: diphosphate + H(+) + DIPHTHAMIDE + AMP = ATP + DIPHTINE + NH4(+)
Mass and charge balanced.
Compounds:
- diphosphate (MNXM11; chebi:33019), HO7P2, charge -3, SMILES [H]OP(=O)([O-])OP(=O)([O-])[O-]
- H(+) (MNXM1; mnx:PROTON), H, charge 1, SMILES [H+]
- DIPHTHAMIDE (MNXM511501; seedM:cpd26873), C13H23N5O2*2, charge 2, SMILES [*][NH2+][C@@H](CC1=CNC(CC[C@@H](C(N)=O)[N+](C)(C)C)=N1)C([*])=O
- AMP (MNXM728294; chebi:456215), C10H12N5O7P, charge -2, SMILES NC1=NC=NC2=C1N=CN2[C@@H]1O[C@H](COP(=O)([O-])[O-])[C@@H](O)[C@H]1O
- ATP (MNXM3; chebi:30616), C10H12N5O13P3, charge -4, SMILES NC1=NC=NC2=C1N=CN2[C@@H]1O[C@H](COP(=O)([O-])OP(=O)([O-])OP(=O)([O-])[O-])[C@@H](O)[C@H]1O
- DIPHTINE (MNXM726849; seedM:cpd26874), C13H21N4O3*2, charge 1, SMILES [*][NH2+][C@@H](CC1=CNC(CC[C@@H](C(=O)[O-])[N+](C)(C)C)=N1)C([*])=O
- NH4(+) (MNXM729302; chebi:28938), H4N, charge 1, SMILES [H][N+]([H])([H])[H]
EC numbers: 6.3.1.14 (diphthine--ammonia ligase)

The same reaction in each source database:
- ModelSEED rxn45614: ATP + NH3 + DIPHTINE = PPi + AMP + 2 H+ + DIPHTHAMIDE
